Glycan: (Fuc3NAc)1 (LRha)4 (*)2
KEGG glycan G11600

Properties:
- Composition: (Fuc3NAc)1 (LRha)4 (*)2

Comment:
- Fuc3NAc:3-acetamido-3,6-dideoxy-D-galactose[PMID:9874231]

Cross-references:
- GlyTouCan: G22443FG
- JCGGDB: JCGG-STR017440

References:
- Knirel YA et al. Structure of the O polysaccharide and immunochemical relationships between the lipopolysaccharides of Pseudomonas syringae pathovar tomato and pathovar maculicola. Eur J Biochem 258:657-61 (1998) PMID:9874231
- Ovod VV et al. Structure of the O polysaccharide and serological classification of Pseudomonas syringae pv. ribicola NCPPB 1010. Eur J Biochem 267:2372-9 (2000) PMID:10759863
